LRRK2 (leucine-rich repeat kinase 2)
Signalling relations curated in SPIKE. Organism: Homo sapiens.

- Downstream: LRRK2 activates (+) MAP2K3 by phosphorylation. Shown only In Vitro [Gloeckner 2009, PMID 19302196]
- Downstream: LRRK2 activates (+) MAP2K4 by phosphorylation. Shown only In Vitro [Gloeckner 2009, PMID 19302196]
- Downstream: LRRK2 activates (+) MKK3/6 by phosphorylation, acting on MAP2K3. It was shown only in vitro [Gloeckner 2009, PMID 19302196]
- Downstream: LRRK2 activates (+) MKK4/7 by phosphorylation, acting on MAP2K4 [Gloeckner 2009, PMID 19302196]
- Downstream: LRRK2 activates (+) MAP2K7 by phosphorylation. Shone only In Vitro [Gloeckner 2009, PMID 19302196]
- Downstream: LRRK2 activates (+) MAP2K6 by phosphorylation. Shown only In Vitro [Gloeckner 2009, PMID 19302196]
- Interacts with: DVL1 [PMID 19625296]